Carotenoid bioavailability in humans reflects the mammalian nocturnal bottleneck: a position paper
Carotenoid bioavailability in humans reflects the mammalian nocturnal bottleneck: a position paper. Junji Terao, et al. J Clin Biochem Nutr. 2026 Jan;78(1). PMC12832137, F1

Main pathway of carotenoid synthesis in photosynthetic land plants
